Curated chemical-gene interactions, Comparative Toxicogenomics Database
Organism: Mus musculus

Interactions in context:
- the compound binds to and results in increased activity of AHR protein (PMID 27633901)

Effects on cell and tissue processes:
- [Hepatitis B Surface Antigens affects fatty acid metabolic process] which results in increased abundance of the compound, in Liver (PMID 31570772)

Compound: methyl oleate (MeSH C005576)
